Pathway: pentose phosphate pathway
Organism: Chlorobium luteolum (strain DSM 273 / BCRC 81028 / 2530) (Pelodictyon luteolum)

Class: Carbohydrate degradation

Sub-pathway: D-glyceraldehyde 3-phosphate and beta-D-fructose 6-phosphate from D-ribose 5-phosphate and D-xylulose 5-phosphate (non-oxidative stage)
Step 2 of 3: Transaldolase, gene tal (Plut_2088), UniProt Q3B151, EC 2.2.1.2
  D-sedoheptulose 7-phosphate + D-glyceraldehyde 3-phosphate = D-erythrose 4-phosphate + beta-D-fructose 6-phosphate [RHEA:17053]
  Location: Cytoplasm
  Function: Transaldolase involved in the non-oxidative phase in the pentose phosphate pathway. Catalyzes the reversible conversion of sedoheptulose-7-phosphate and D-glyceraldehyde 3-phosphate into erythrose-4-phosphate and beta-D-fructose 6-phosphate. Transaldolase is important for the balance of metabolites in the pentose-phosphate pathway.
  Evidence for the pathway: by sequence model
